Pathway figure: Proposed mechanism by which DZNep epigenetically reactivates Wnt/Beta-catenin signaling to promote osteogenic differentiation of osteoporosis BMSCs
Paper: Suppression of EZH2 Prevents the Shift of Osteoporotic MSC Fate to Adipocyte and Enhances Bone Formation During Osteoporosis. Huan Jing, et al. Mol Ther. 2016 Feb;24(2):217-229. PMC4817806, F8
Possible Homo sapiens genes, matched automatically to the figure's text: EZH2, WNT1, WNT6, WNT10A

Caption: Proposed mechanism by which DZNep epigenetically reactivates Wnt/β-catenin signaling to promote osteogenic differentiation of osteoporosis BMSCs. During osteoporosis, EZH2 is activated to enhance H3K27me3 signature on promoters of Wnt genes, resulting in suppression of Wnt signaling. Inhibition of Wnt signaling shifts the lineage commitment of BMSCs to adipocytes. DZNep, an inhibitor of histone methylation, effectively suppresses EZH2 function to decrease H3K27me3 levels and reactivate canonical Wnt pathway. DZNep treatment significantly recovers osteogenic differentiation defect of OVX BMSCs, which promotes BMSC-mediated bone formation. Since epigenetic regulation can be maintained persistently, our findings provide a potential BMSC-based strategy for osteoporosis treatment and bone regeneration.
